EC 6.3.2.4: D-alanine--D-alanine ligase (part 2 of 2)

Reaction catalysed:
- 2 D-alanine + ATP = D-alanyl-D-alanine + ADP + phosphate + H(+)
Other names: alanine:alanine ligase (ADP-forming); alanylalanine synthetase; D-Ala-D-Ala synthetase; D-alanylalanine synthetase; D-alanyl-D-alanine synthetase
Comments:
- Involved with EC 6.3.2.7 or EC 6.3.2.13, EC 6.3.2.8, EC 6.3.2.9 and EC 6.3.2.10 in the synthesis of a cell-wall peptide.
Class: Ligases (EC 6.-.-.-) > Forming carbon-nitrogen bonds (EC 6.3.-.-) > Acid--amino-acid ligases (peptide synthases) (EC 6.3.2.-)
Rhea reactions: 2 D-alanine + ATP = D-alanyl-D-alanine + ADP + phosphate + H(+) (RHEA:11224)
Cofactors recorded on its proteins: Mg(2+) (586), Mn(2+) (586)
Pathways recorded on its proteins:
- Cell wall biogenesis; peptidoglycan biosynthesis (587)

- Limosilactobacillus fermentum (strain NBRC 3956 / LMG 18251) (Lactobacillus fermentum): ddl (B2GAV5)
- Limosilactobacillus reuteri (strain DSM 20016) (Lactobacillus reuteri): ddl (A5VIS1)
- Listeria innocua serovar 6a (strain ATCC BAA-680 / CLIP 11262): ddl (Q92DG5)
- Listeria monocytogenes serotype 4b (strain F2365): ddl (Q721W2)
- Listeria monocytogenes serovar 1/2a (strain ATCC BAA-679 / EGD-e): ddl (Q8Y8P1)
- Listeria welshimeri serovar 6b (strain ATCC 35897 / DSM 20650 / CCUG 15529 / CIP 8149 / NCTC 11857 / SLCC 5334 / V8): ddl (A0AGY4)
- Macrococcoides caseolyticum (strain JCSC5402) (Macrococcus caseolyticus): ddl (B9E8D0)
- Magnetococcus marinus (strain ATCC BAA-1437 / JCM 17883 / MC-1): ddl (A0L5M8)
- Mannheimia succiniciproducens (strain KCTC 0769BP / MBEL55E): ddl (Q65RY9)
- Maricaulis maris (strain MCS10) (Caulobacter maris): ddl (Q0AMX1)
- Maridesulfovibrio salexigens (strain ATCC 14822 / DSM 2638 / NCIMB 8403 / VKM B-1763) (Desulfovibrio salexigens): ddl (C6C0B2)
- Marinobacter nauticus (strain ATCC 700491 / DSM 11845 / VT8) (Marinobacter aquaeolei): ddl (A1U3F6)
- Marinomonas sp. (strain MWYL1): ddl (A6VYJ6)
- Mesorhizobium japonicum (strain LMG 29417 / CECT 9101 / MAFF 303099) (Mesorhizobium loti (strain MAFF 303099)): ddlA (Q98JS0), ddlB (Q98KB6)
- Methylacidiphilum infernorum (isolate V4) (Methylokorus infernorum (strain V4)): ddl (B3DVV9)
- Methylibium petroleiphilum (strain ATCC BAA-1232 / LMG 22953 / PM1): ddl (A2SCY7)
- Methylobacillus flagellatus (strain ATCC 51484 / DSM 6875 / VKM B-1610 / KT): ddl (Q1GZ04)
- Methylobacterium radiotolerans (strain ATCC 27329 / DSM 1819 / JCM 2831 / NBRC 15690 / NCIMB 10815 / 0-1): ddl (B1LXZ1)
- Methylobacterium sp. (strain 4-46): ddl (B0UB90)
- Methylocella silvestris (strain DSM 15510 / CIP 108128 / LMG 27833 / NCIMB 13906 / BL2): ddl (B8ETM9)
- Methylococcus capsulatus (strain ATCC 33009 / NCIMB 11132 / Bath): ddl (Q604W0)
- Methylorubrum extorquens (strain CM4 / NCIMB 13688) (Methylobacterium extorquens): ddl (B7KSC6)
- Methylorubrum extorquens (strain PA1) (Methylobacterium extorquens): ddl (A9VWV8)
- Methylorubrum populi (strain ATCC BAA-705 / NCIMB 13946 / BJ001) (Methylobacterium populi): ddl (B1ZGP9)
- Microcystis aeruginosa (strain NIES-843 / IAM M-2473): ddl (B0JHC1)
- Moorella thermoacetica (strain ATCC 39073 / JCM 9320): ddl (Q2RJD5)
- Mycobacterium avium (strain 104): ddl (A0QJB2)
- Mycobacterium bovis (strain ATCC BAA-935 / AF2122/97): ddl (Q7TXH9)
- Mycobacterium bovis (strain BCG / Pasteur 1173P2): ddl (A1KMX5)
- Mycobacterium leprae (strain TN): ddl (Q9CBS0)
- Mycobacterium sp. (strain JLS): ddl (A3PXS0)
- Mycobacterium sp. (strain KMS): ddl (A1UEB6)
- Mycobacterium sp. (strain MCS): ddl (Q1BAP6)
- Mycobacterium tuberculosis (strain ATCC 25177 / H37Ra): ddl (A5U6Z2)
- Mycobacterium tuberculosis (strain ATCC 25618 / H37Rv): ddl (P9WP31)
- Mycobacterium tuberculosis (strain CDC 1551 / Oshkosh): ddl (P9WP30)
- Mycobacterium ulcerans (strain Agy99): ddl (A0PQ03)
- Mycolicibacterium gilvum (strain PYR-GCK) (Mycobacterium gilvum (strain PYR-GCK)): ddl (A4TE25)
- Mycolicibacterium paratuberculosis (strain ATCC BAA-968 / K-10) (Mycobacterium paratuberculosis): ddl (Q73VJ4)
- Mycolicibacterium smegmatis (Mycobacterium smegmatis): ddl (Q9ZGN0)
- Mycolicibacterium smegmatis (strain ATCC 700084 / mc(2)155) (Mycobacterium smegmatis): ddl (A0QUZ7)
- Mycolicibacterium vanbaalenii (strain DSM 7251 / JCM 13017 / BCRC 16820 / KCTC 9966 / NRRL B-24157 / PYR-1) (Mycobacterium vanbaalenii): ddl (A1T708)
- Natranaerobius thermophilus (strain ATCC BAA-1301 / DSM 18059 / JW/NM-WN-LF): ddl (B2A2Z6)
- Neisseria gonorrhoeae (strain ATCC 700825 / FA 1090): ddl (Q5F6M0)
- Neisseria gonorrhoeae (strain NCCP11945): ddl (B4RQC3)
- Neisseria meningitidis serogroup A / serotype 4A (strain DSM 15465 / Z2491): ddl (Q9JSZ9)
- Neisseria meningitidis serogroup B (strain ATCC BAA-335 / MC58): ddl (Q9K0Y0)
- Neisseria meningitidis serogroup C / serotype 2a (strain ATCC 700532 / DSM 15464 / FAM18): ddl (A1KVL1)
- Nitratidesulfovibrio vulgaris (strain ATCC 29579 / DSM 644 / CCUG 34227 / NCIMB 8303 / VKM B-1760 / Hildenborough) (Desulfovibrio vulgaris): ddl (Q72F80)
- Nitratidesulfovibrio vulgaris (strain DP4) (Desulfovibrio vulgaris): ddl (A1VGU5)
- Nitratiruptor sp. (strain SB155-2): ddl (A6Q3Z7)
- Nitrosococcus oceani (strain ATCC 19707 / BCRC 17464 / JCM 30415 / NCIMB 11848 / C-107): ddl (Q3J792)
- Nitrosomonas europaea (strain ATCC 19718 / CIP 103999 / KCTC 2705 / NBRC 14298): ddl (Q82VS0)
- Nitrosomonas eutropha (strain DSM 101675 / C91 / Nm57): ddl (Q0AJE4)
- Nitrosospira multiformis (strain ATCC 25196 / NCIMB 11849 / C 71): ddl (Q2Y641)
- Nocardia farcinica (strain IFM 10152): ddl (Q5YRY7)
- Nostoc punctiforme (strain ATCC 29133 / PCC 73102): ddl (B2J0J6)
- Nostoc sp. (strain PCC 7120 / SAG 25.82 / UTEX 2576): ddl (Q8YY71)
- Novosphingobium aromaticivorans (strain ATCC 700278 / DSM 12444 / CCUG 56034 / CIP 105152 / NBRC 16084 / F199): ddl (Q2G992)
- Oceanobacillus iheyensis (strain DSM 14371 / CIP 107618 / JCM 11309 / KCTC 3954 / HTE831): ddl (Q8ERJ6)
- Oenococcus oeni (strain ATCC BAA-331 / PSU-1): ddl (Q04G13)
- Oleidesulfovibrio alaskensis (strain ATCC BAA-1058 / DSM 17464 / G20) (Desulfovibrio alaskensis): ddl (Q316H9)
- Paenarthrobacter aurescens (strain TC1): ddl (A1R7J5)
- Parabacteroides distasonis (strain ATCC 8503 / DSM 20701 / CIP 104284 / JCM 5825 / NCTC 11152): ddl (A6LFD0)
- Paraburkholderia phymatum (strain DSM 17167 / CIP 108236 / LMG 21445 / STM815) (Burkholderia phymatum): ddl (B2JHF8)
- Paraburkholderia phytofirmans (strain DSM 17436 / LMG 22146 / PsJN) (Burkholderia phytofirmans): ddl (B2SYX3)
- Paraburkholderia xenovorans (strain LB400): ddl (Q13TZ4)
- Paracidovorax citrulli (strain AAC00-1) (Acidovorax citrulli): ddl (A1TKD3)
- Paramagnetospirillum magneticum (strain ATCC 700264 / AMB-1) (Magnetospirillum magneticum): ddl (Q2W0H0)
- Parasynechococcus marenigrum (strain WH8102): ddl (Q7U5Q9)
- Parvibaculum lavamentivorans (strain DS-1 / DSM 13023 / NCIMB 13966): ddl (A7HVV0)
- Pasteurella multocida (strain Pm70): ddl (P57819)
- Pectobacterium atrosepticum (strain SCRI 1043 / ATCC BAA-672) (Erwinia carotovora subsp. atroseptica): ddl (Q6D0I5)
- Pectobacterium carotovorum subsp. carotovorum (strain PC1): ddl (C6DEU1)
- Pediococcus pentosaceus (strain ATCC 25745 / CCUG 21536 / LMG 10740 / 183-1w): ddl (Q03EM9)
- Pelagibacter ubique (strain HTCC1062): ddl (Q4FPK8)
- Pelobacter propionicus (strain DSM 2379 / NBRC 103807 / OttBd1): ddl (A1AU58)
- Pelodictyon phaeoclathratiforme (strain DSM 5477 / BU-1): ddl (B4SAI2)
- Pelotomaculum thermopropionicum (strain DSM 13744 / JCM 10971 / SI): ddl (A5D2F9)
- Petrotoga mobilis (strain DSM 10674 / SJ95): ddl (A9BI46)
- Phocaeicola vulgatus (strain ATCC 8482 / DSM 1447 / JCM 5826 / CCUG 4940 / NBRC 14291 / NCTC 11154) (Bacteroides vulgatus): ddl (A6KXU3)
- Photorhabdus laumondii subsp. laumondii (strain DSM 15139 / CIP 105565 / TT01) (Photorhabdus luminescens subsp. laumondii): ddl (Q7N149)
- Picosynechococcus sp. (strain ATCC 27264 / PCC 7002 / PR-6) (Agmenellum quadruplicatum): ddl (B1XNQ0)
- Polaromonas naphthalenivorans (strain CJ2): ddl (A1VST4)
- Polaromonas sp. (strain JS666 / ATCC BAA-500): ddl (Q12EL3)
- Polynucleobacter asymbioticus (strain DSM 18221 / CIP 109841 / QLW-P1DMWA-1) (Polynucleobacter necessarius subsp. asymbioticus): ddl (A4SV76)
- Polynucleobacter necessarius subsp. necessarius (strain STIR1): ddl (B1XT11)
- Porphyromonas gingivalis (strain ATCC 33277 / DSM 20709 / CIP 103683 / JCM 12257 / NCTC 11834 / 2561): ddl (B2RIT4)
- Porphyromonas gingivalis (strain ATCC BAA-308 / W83): ddl (Q7MWA2)
- Prochlorococcus marinus (strain AS9601): ddl (A2BSM7)
- Prochlorococcus marinus (strain MIT 9215): ddl (A8G6B7)
- Prochlorococcus marinus (strain MIT 9301): ddl (A3PEE0)
- Prochlorococcus marinus (strain MIT 9303): ddl (A2CB75)
- Prochlorococcus marinus (strain MIT 9312): ddl (Q319I3)
- Prochlorococcus marinus (strain MIT 9313): ddl (Q7V8L9)
- Prochlorococcus marinus (strain MIT 9515): ddl (A2BY13)
- Prochlorococcus marinus (strain NATL1A): ddl (A2C472)
- Prochlorococcus marinus (strain NATL2A): ddl (Q46JG5)
- Prochlorococcus marinus (strain SARG / CCMP1375 / SS120): ddl (Q7VAS4)
- Prochlorococcus marinus subsp. pastoris (strain CCMP1986 / NIES-2087 / MED4): ddl (Q7V0F6)
- Prosthecochloris aestuarii (strain DSM 271 / SK 413): ddl (B4S8W3)
- Proteus mirabilis (strain HI4320): ddl (B4ETX3)
- Pseudarthrobacter chlorophenolicus (strain ATCC 700700 / DSM 12829 / CIP 107037 / JCM 12360 / KCTC 9906 / NCIMB 13794 / A6) (Arthrobacter chlorophenolicus): ddl (B8HAC4)
- Pseudoalteromonas atlantica (strain T6c / ATCC BAA-1087): ddl (Q15Q19)
- Pseudoalteromonas translucida (strain TAC 125): ddl (Q3IFY2)
- Pseudomonas aeruginosa (strain ATCC 15692 / DSM 22644 / CIP 104116 / JCM 14847 / LMG 12228 / 1C / PRS 101 / PAO1): ddlA (Q9HWI0), ddlB (Q9LCT6)
- Pseudomonas entomophila (strain DSM 28517 / CCUG 61470 / CECT 7985 / L48): ddl (Q1I5C0)
- Pseudomonas fluorescens (strain Pf0-1): ddl (Q3K746)
- Pseudomonas putida (strain ATCC 47054 / DSM 6125 / CFBP 8728 / NCIMB 11950 / KT2440): ddlA (Q88EV6), ddlB (Q88N74)
- Pseudomonas putida (strain GB-1): ddl (B0KFS4)
- Pseudomonas syringae pv. tomato (strain ATCC BAA-871 / DC3000): ddlA (Q87XJ6), ddlB (Q87WY7)
- Pseudothermotoga lettingae (strain ATCC BAA-301 / DSM 14385 / NBRC 107922 / TMO) (Thermotoga lettingae): ddl (A8F8C8)
- Psychrobacter sp. (strain PRwf-1): ddl (A5WCU0)
- Ralstonia nicotianae (strain ATCC BAA-1114 / GMI1000) (Ralstonia solanacearum): ddl (Q8XVI9)
- Ralstonia pickettii (strain 12J): ddl (B2UCX5)
- Rhizobium meliloti (strain 1021) (Ensifer meliloti) (Sinorhizobium meliloti): ddl (Q92NM4)
- Rhizorhabdus wittichii (strain DSM 6014 / CCUG 31198 / JCM 15750 / NBRC 105917 / EY 4224 / RW1) (Sphingomonas wittichii): ddl (A5VDC2)
- Rhodococcus erythropolis (strain PR4 / NBRC 100887): ddl (C0ZXN9)
- Rhodococcus jostii (strain RHA1): ddl (Q0S2F6)
- Rhodococcus opacus (strain B4): ddl (C1B2N8)
- Rhodopseudomonas palustris (strain BisA53): ddl (Q07PS7)
- Rhodopseudomonas palustris (strain BisB18): ddl (Q211U3)
- Rhodospirillum rubrum (strain ATCC 11170 / ATH 1.1.1 / DSM 467 / LMG 4362 / NCIMB 8255 / S1): ddl (Q2RVU7)
- Rickettsia africae (strain ESF-5): ddl (C3PMU6)
- Rickettsia akari (strain Hartford): ddl (A8GMP8)
- Rickettsia bellii (strain OSU 85-389): ddl (A8GW96)
- Rickettsia bellii (strain RML369-C): ddl (Q1RHX2)
- Rickettsia canadensis (strain McKiel): ddl (A8EXZ8)
- Rickettsia conorii (strain ATCC VR-613 / Malish 7): ddl (Q92IT7)
- Rickettsia felis (strain ATCC VR-1525 / URRWXCal2) (Rickettsia azadi): ddl (Q4UKP1)
- Rickettsia massiliae (strain Mtu5): ddl (A8F110)
- Rickettsia peacockii (strain Rustic): ddl (C4K126)
- Rickettsia prowazekii (strain Madrid E): ddl (Q9ZDS6)
- Rickettsia rickettsii (strain Iowa): ddl (B0BWS2)
- Rickettsia rickettsii (strain Sheila Smith): ddl (A8GRC1)
- Rickettsia typhi (strain ATCC VR-144 / Wilmington): ddl (Q68XC0)
- Rippkaea orientalis (strain PCC 8801 / RF-1) (Cyanothece sp. (strain PCC 8801)): ddl (B7JZB2)
- Roseobacter denitrificans (strain ATCC 33942 / OCh 114) (Erythrobacter sp. (strain OCh 114)) (Roseobacter denitrificans): ddl (Q163J4)
- Ruegeria pomeroyi (strain ATCC 700808 / DSM 15171 / DSS-3) (Silicibacter pomeroyi): ddl (Q5LU57)
- Ruegeria sp. (strain TM1040) (Silicibacter sp.): ddl (Q1GIU7)
- Ruminiclostridium cellulolyticum (strain ATCC 35319 / DSM 5812 / JCM 6584 / H10) (Clostridium cellulolyticum): ddl (B8I590)
- Ruthia magnifica subsp. Calyptogena magnifica: ddl (A1AX29)
- Saccharophagus degradans (strain 2-40 / ATCC 43961 / DSM 17024): ddl (Q21MG7)
- Salmonella paratyphi A (strain AKU_12601): ddl (B5BLC4)
- Salmonella paratyphi A (strain ATCC 9150 / SARB42): ddl (Q5PDC6)
- Salmonella typhi: ddlA (P0A1F1), ddlB (Q8Z9G7)
- Salmonella typhimurium (strain LT2 / SGSC1412 / ATCC 700720): ddlA (P0A1F0), ddlB (Q8ZRU1)
- Shewanella amazonensis (strain ATCC BAA-1098 / SB2B): ddl (A1S6V2)
- Shewanella baltica (strain OS185): ddl (A6WMZ6)
- Shewanella baltica (strain OS195): ddl (A9L0H9)
- Shewanella baltica (strain OS223): ddl (B8E569)
- Shewanella denitrificans (strain OS217 / ATCC BAA-1090 / DSM 15013): ddl (Q12LP2)
- Shewanella frigidimarina (strain NCIMB 400): ddl (Q080C3)
- Shewanella halifaxensis (strain HAW-EB4): ddl (B0TRK1)
- Shewanella loihica (strain ATCC BAA-1088 / PV-4): ddl (A3QEV1)
- Shewanella oneidensis (strain ATCC 700550 / JCM 31522 / CIP 106686 / LMG 19005 / NCIMB 14063 / MR-1): ddl (Q8EEZ2)
- Shewanella pealeana (strain ATCC 700345 / ANG-SQ1): ddl (A8H5A5)
- Shewanella piezotolerans (strain WP3 / JCM 13877): ddl (B8CMV8)
- Shewanella putrefaciens (strain CN-32 / ATCC BAA-453): ddl (A4Y6E2)
- Shewanella sediminis (strain HAW-EB3): ddl (A8FUK8)
- Shewanella sp. (strain ANA-3): ddl (A0KXL7)
- Shewanella sp. (strain MR-4): ddl (Q0HIB5)
- Shewanella sp. (strain MR-7): ddl (Q0HUL2)
- Shewanella sp. (strain W3-18-1): ddl (A1RK54)
- Shewanella woodyi (strain ATCC 51908 / MS32): ddl (B1KI99)
- Shigella flexneri: ddlA (P0A6K0), ddlB (Q83MF7)
- Shouchella clausii (strain KSM-K16) (Alkalihalobacillus clausii): ddl (Q5WDW9)
- Sinorhizobium fredii (strain NBRC 101917 / NGR234): ddl (C3MEM6)
- Sinorhizobium medicae (strain WSM419) (Ensifer medicae): ddl (A6UB80)
- Sodalis glossinidius (strain morsitans): ddl (Q2NUK1)
- Solibacter usitatus (strain Ellin6076): ddl (Q023Q5)
- Solidesulfovibrio magneticus (strain ATCC 700980 / DSM 13731 / RS-1) (Desulfovibrio magneticus): ddl (C4XRH9)
- Sphingopyxis alaskensis (strain DSM 13593 / LMG 18877 / RB2256) (Sphingomonas alaskensis): ddl (Q1GRY2)
- Staphylococcus aureus (strain COL): ddl (Q5HEB7)
- Staphylococcus aureus (strain JH1): ddl (A6U3G9)
- Staphylococcus aureus (strain JH9): ddl (A5IUM9)
- Staphylococcus aureus (strain MRSA252): ddl (Q6GEZ1)
- Staphylococcus aureus (strain MSSA476): ddl (Q6G7M7)
- Staphylococcus aureus (strain MW2): ddl (Q8NVH8)
- Staphylococcus aureus (strain Mu3 / ATCC 700698): ddl (A7X4R6)
- Staphylococcus aureus (strain Mu50 / ATCC 700699): ddl (P63891)
- Staphylococcus aureus (strain N315): ddl (P63892)
- Staphylococcus aureus (strain NCTC 8325 / PS 47): ddl (Q2FWH3)
- Staphylococcus aureus (strain Newman): ddl (A6QIS7)
- Staphylococcus aureus (strain USA300 / TCH1516): ddl (A8Z4Y6)
- Staphylococcus aureus (strain USA300): ddl (Q2FF43)
- Staphylococcus aureus (strain bovine RF122 / ET3-1): ddl (Q2YUH1)
- Staphylococcus carnosus (strain TM300): ddl (B9DMH1)
- Staphylococcus epidermidis (strain ATCC 12228 / FDA PCI 1200): ddl (Q8CRP5)
- Staphylococcus epidermidis (strain ATCC 35984 / DSM 28319 / BCRC 17069 / CCUG 31568 / BM 3577 / RP62A): ddl (Q5HMD8)
- Staphylococcus haemolyticus (strain JCSC1435): ddl (Q4L7W2)
- Staphylococcus saprophyticus subsp. saprophyticus (strain ATCC 15305 / DSM 20229 / NCIMB 8711 / NCTC 7292 / S-41): ddl (Q49Z31)
- Streptococcus agalactiae serotype III (strain NEM316): ddl (Q8E640)
- Streptococcus agalactiae serotype Ia (strain ATCC 27591 / A909 / CDC SS700): ddl (Q3K1T9)
- Streptococcus agalactiae serotype V (strain ATCC BAA-611 / 2603 V/R): ddl (Q8E0G6)
- Streptococcus equi subsp. equi (strain 4047): ddl (C0M8S4)
- Streptococcus equi subsp. zooepidemicus (strain H70): ddl (C0MCV8)
- Streptococcus equi subsp. zooepidemicus (strain MGCS10565): ddl (B4U1Z2)
- Streptococcus gordonii (strain Challis / ATCC 35105 / BCRC 15272 / CH1 / DL1 / V288): ddl (A8AY66)
- Streptococcus mutans serotype c (strain ATCC 700610 / UA159): ddl (P95803)
- Streptococcus pneumoniae (strain ATCC 700669 / Spain 23F-1): ddl (B8ZM66)
- Streptococcus pneumoniae (strain ATCC BAA-255 / R6): ddl (Q8DNV5)
- Streptococcus pneumoniae (strain CGSP14): ddl (B2IRS6)
- Streptococcus pneumoniae (strain Hungary19A-6): ddl (B1I733)
- Streptococcus pneumoniae (strain JJA): ddl (C1CFP2)
- Streptococcus pneumoniae (strain P1031): ddl (C1CM10)
- Streptococcus pneumoniae (strain Taiwan19F-14): ddl (C1CST6)
- Streptococcus pneumoniae serotype 19F (strain G54): ddl (B5E721)
- Streptococcus pneumoniae serotype 2 (strain D39 / NCTC 7466): ddl (Q04J98)
- Streptococcus pneumoniae serotype 4 (strain ATCC BAA-334 / TIGR4): ddl (P0CB57)
- Streptococcus pyogenes serotype M1: ddl (Q99Z34)
- Streptococcus pyogenes serotype M12 (strain MGAS2096): ddl (Q1JAX7)
- Streptococcus pyogenes serotype M12 (strain MGAS9429): ddl (Q1JL27)
- Streptococcus pyogenes serotype M18 (strain MGAS8232): ddl (Q8P0C4)
- Streptococcus pyogenes serotype M2 (strain MGAS10270): ddl (Q1JG50)
- Streptococcus pyogenes serotype M28 (strain MGAS6180): ddl (Q48SP8)
- Streptococcus pyogenes serotype M3 (strain ATCC BAA-595 / MGAS315): ddl (P0DA50)
- Streptococcus pyogenes serotype M3 (strain SSI-1): ddl (P0DA51)
- Streptococcus pyogenes serotype M4 (strain MGAS10750): ddl (Q1J5W7)
- Streptococcus pyogenes serotype M49 (strain NZ131): ddl (B5XM63)
- Streptococcus pyogenes serotype M5 (strain Manfredo): ddl (A2RDW0)
- Streptococcus pyogenes serotype M6 (strain ATCC BAA-946 / MGAS10394): ddl (Q5XB93)
- Streptococcus sanguinis (strain SK36): ddl (A3CLS3)
- Streptococcus thermophilus (strain ATCC BAA-250 / LMG 18311): ddl (Q5M355)
- Streptococcus thermophilus (strain ATCC BAA-491 / LMD-9): ddl (Q03JC6)
- Streptococcus thermophilus (strain CNRZ 1066): ddl (Q5LYJ2)
- Streptococcus uberis (strain ATCC BAA-854 / 0140J): ddl (B9DUS0)
- Streptomyces avermitilis (strain ATCC 31267 / DSM 46492 / JCM 5070 / NBRC 14893 / NCIMB 12804 / NRRL 8165 / MA-4680): ddl (Q82JS5)
- Streptomyces coelicolor (strain ATCC BAA-471 / A3(2) / M145): ddl (Q9ZBR9)
- Streptomyces griseus subsp. griseus (strain JCM 4626 / CBS 651.72 / NBRC 13350 / KCC S-0626 / ISP 5235): ddl (B1VYZ5)
- Stutzerimonas stutzeri (strain A1501) (Pseudomonas stutzeri): ddl (A4VII0)
- Sulfurimonas denitrificans (strain ATCC 33889 / DSM 1251) (Thiomicrospira denitrificans (strain ATCC 33889 / DSM 1251)): ddl (Q30R95)
- Sulfurovum sp. (strain NBC37-1): ddl (A6Q6M8)
- Synechococcus elongatus (strain ATCC 33912 / PCC 7942 / FACHB-805) (Anacystis nidulans R2): ddl (Q31KL4)
- Synechococcus sp. (strain ATCC 27144 / PCC 6301 / SAUG 1402/1) (Anacystis nidulans): ddl (Q5N1A0)
- Synechococcus sp. (strain CC9311): ddl (Q0IC71)
- Synechococcus sp. (strain CC9605): ddl (Q3ALB5)
- Synechococcus sp. (strain CC9902): ddl (Q3AV89)
- Synechococcus sp. (strain JA-2-3B'a(2-13)) (Cyanobacteria bacterium Yellowstone B-Prime): ddl (Q2JJV2)
- Synechococcus sp. (strain JA-3-3Ab) (Cyanobacteria bacterium Yellowstone A-Prime): ddl (Q2JXY2)
- Synechococcus sp. (strain RCC307): ddl (A5GRJ7)
- Synechococcus sp. (strain WH7803): ddl (A5GML7)
- Synechocystis sp. (strain ATCC 27184 / PCC 6803 / Kazusa): ddl (P73632)
- Syntrophobacter fumaroxidans (strain DSM 10017 / MPOB): ddl (A0LQR5)
- Syntrophomonas wolfei subsp. wolfei (strain DSM 2245B / Goettingen): ddl (Q0AXT9)
- Syntrophotalea carbinolica (strain DSM 2380 / NBRC 103641 / GraBd1) (Pelobacter carbinolicus): ddl (Q3A2G9)
- Thermoanaerobacter pseudethanolicus (strain ATCC 33223 / 39E) (Clostridium thermohydrosulfuricum): ddl (B0KBI1)
- Thermoanaerobacter sp. (strain X514): ddl (B0K485)
- Thermodesulfovibrio yellowstonii (strain ATCC 51303 / DSM 11347 / YP87): ddl (B5YFT1)
- Thermosipho africanus (strain TCF52B): ddl (B7IGP0)
- Thermosipho melanesiensis (strain DSM 12029 / CIP 104789 / BI429): ddl (A6LKA2)
- Thermosynechococcus vestitus (strain NIES-2133 / IAM M-273 / BP-1): ddl (Q8DLH0)
- Thermotoga maritima (strain ATCC 43589 / DSM 3109 / JCM 10099 / NBRC 100826 / MSB8): ddl (P46805)
- Thermotoga petrophila (strain ATCC BAA-488 / DSM 13995 / JCM 10881 / RKU-1): ddl (A5IKG2)
- Thermotoga sp. (strain RQ2): ddl (B1L9P4)
- Thermus thermophilus (strain ATCC 27634 / DSM 579 / HB8): ddl (Q5SHZ3)
- Thermus thermophilus (strain ATCC BAA-163 / DSM 7039 / HB27): ddl (Q72IA9)
- Thiobacillus denitrificans (strain ATCC 25259 / T1): ddl (Q3SMH0)
- Tolumonas auensis (strain DSM 9187 / NBRC 110442 / TA 4): ddl (C4L8J2)
- Treponema denticola (strain ATCC 35405 / DSM 14222 / CIP 103919 / JCM 8153 / KCTC 15104): ddl (Q73JN2)
- Treponema pallidum (strain DSM 117211 / Nichols): ddl (O83676)
- Treponema pallidum subsp. pallidum (strain SS14): ddl (B2S3Q9)
- Trichlorobacter lovleyi (strain ATCC BAA-1151 / DSM 17278 / SZ) (Geobacter lovleyi): ddl (B3E3X9)
- Trichodesmium erythraeum (strain IMS101): ddl (Q10X06)
- Trichormus variabilis (strain ATCC 29413 / PCC 7937) (Anabaena variabilis): ddl (Q3MGA0)
- Tropheryma whipplei (strain TW08/27) (Whipple's bacillus): ddl (Q83I36)
- Tropheryma whipplei (strain Twist) (Whipple's bacillus): ddl (Q83G28)
- Verminephrobacter eiseniae (strain EF01-2): ddl (A1WRL3)
- Vesicomyosocius okutanii subsp. Calyptogena okutanii (strain HA): ddl (A5CW55)
- Vibrio atlanticus (strain LGP32) (Vibrio splendidus (strain Mel32)): ddl (B7VRZ7)
- Vibrio campbellii (strain ATCC BAA-1116): ddl (A7N512)
- Vibrio cholerae serotype O1 (strain ATCC 39315 / El Tor Inaba N16961): ddl (Q9KM17)
- Vibrio cholerae serotype O1 (strain ATCC 39541 / Classical Ogawa 395 / O395): ddl (A5F083)
- Vibrio cholerae serotype O1 (strain M66-2): ddl (C3LVI8)
- Vibrio parahaemolyticus serotype O3:K6 (strain RIMD 2210633): ddl (Q87HS0)
- Vibrio vulnificus (strain CMCP6): ddl (Q8D781)
- Vibrio vulnificus (strain YJ016): ddl (Q7ME85)
- Wigglesworthia glossinidia brevipalpis: ddl (Q8D2Y5)
- Wolbachia pipientis subsp. Culex pipiens (strain wPip): ddl (B3CPK8)
- Wolbachia pipientis wMel: ddl (Q73IQ8)
- Wolbachia sp. subsp. Brugia malayi (strain TRS): ddl (Q5GS66)
- Wolbachia sp. subsp. Drosophila simulans (strain wRi): ddl (C0R5F9)
- Wolinella succinogenes (strain ATCC 29543 / DSM 1740 / CCUG 13145 / JCM 31913 / LMG 7466 / NCTC 11488 / FDC 602W) (Vibrio succinogenes): ddl (Q7MA71)
- Xanthobacter versatilis: ddl (A7IC40)
- Xanthomonas campestris pv. campestris (strain ATCC 33913 / DSM 3586 / NCPPB 528 / LMG 568 / P 25): ddlA (Q8PDW3), ddlB (Q8PCJ8)
- Xanthomonas citri pv. citri (strain 306): ddl (Q8PPA6)
- Xylella fastidiosa (strain 9a5c): ddl (Q9PF79)
- Xylella fastidiosa (strain Temecula1 / ATCC 700964): ddl (Q87AG1)
- Yersinia pestis: ddl (Q8ZIE7)
- Yersinia pestis (strain Pestoides F): ddl (A4TQ81)
- Yersinia pestis bv. Antiqua (strain Angola): ddl (A9R122)
- Yersinia pestis bv. Antiqua (strain Antiqua): ddl (Q1C216)
- Yersinia pestis bv. Antiqua (strain Nepal516): ddl (Q1CMM5)
- Yersinia pseudotuberculosis serotype I (strain IP32953): ddl (Q66EK3)
- Yersinia pseudotuberculosis serotype IB (strain PB1/+): ddl (B2K4E8)
- Yersinia pseudotuberculosis serotype O:1b (strain IP 31758): ddl (A7FM64)
- Yersinia pseudotuberculosis serotype O:3 (strain YPIII): ddl (B1JK79)
- Zymomonas mobilis subsp. mobilis (strain ATCC 31821 / ZM4 / CP4): ddl (Q9RNM9)
